Curated chemical-gene interactions, Comparative Toxicogenomics Database
Organism: Bemisia tabaci

Interactions in context:
- AQP1 protein results in increased susceptibility to the compound (PMID 21146609)

Compound: Mercury (MeSH D008628)
